triphenyl phosphate
Mytilus galloprovincialis, Comparative Toxicogenomics Database, MeSH C005445

Triphenyl phosphate results in increased activity of protein:
- CAT (PMID 31229880)

Interactions in context:
- triphenyl phosphate inhibits the reaction [Graphite results in increased activity of CAT protein] (PMID 31229880)

Effects on cell and tissue processes:
- Graphite inhibits the reaction [[triphenyl phosphate results in increased positive regulation of transferase activity] which results in increased glutathione transferase activity], in Digestive System, Exocrine Glands (PMID 31229880)
- [triphenyl phosphate results in increased positive regulation of transferase activity] which results in increased glutathione transferase activity, in Digestive System, Exocrine Glands (PMID 31229880)
- Graphite inhibits the reaction [triphenyl phosphate results in increased negative regulation of glutathione peroxidase activity], in Digestive System, Exocrine Glands (PMID 31229880)
- triphenyl phosphate results in increased negative regulation of glutathione peroxidase activity, in Digestive System, Exocrine Glands (PMID 31229880)
- triphenyl phosphate inhibits the reaction [Graphite results in increased positive regulation of glutathione peroxidase activity], in Digestive System, Exocrine Glands (PMID 31229880)
- Graphite inhibits the reaction [triphenyl phosphate results in increased positive regulation of transferase activity], in Digestive System, Exocrine Glands (PMID 31229880)
- triphenyl phosphate results in increased positive regulation of transferase activity, in Digestive System, Exocrine Glands (PMID 31229880)
- triphenyl phosphate inhibits the reaction [Graphite results in increased response to oxidative stress], in Digestive System, Exocrine Glands (PMID 31229880)
- triphenyl phosphate inhibits the reaction [[Graphite results in increased response to oxidative stress] which results in increased abundance of Glutathione], in Digestive System, Exocrine Glands (PMID 31229880)
- triphenyl phosphate results in decreased response to toxic substance, in Digestive System, Exocrine Glands (PMID 31229880)
- [triphenyl phosphate results in decreased response to toxic substance] which results in decreased susceptibility to Graphite, in Digestive System, Exocrine Glands (PMID 31229880)
